Organism: Barbarea verna (Land cress) (Erysimum vernum)

Sub-pathway: malonyl-CoA from acetyl-CoA
Step 1 of 1: Acetyl-coenzyme A carboxylase carboxyl transferase subunit beta, chloroplastic, gene accD, UniProt A4QKB4, EC 2.1.3.15
  N(6)-carboxybiotinyl-L-lysyl-[protein] + acetyl-CoA = N(6)-biotinyl-L-lysyl-[protein] + malonyl-CoA [RHEA:54728]
  Cofactors: Zn(2+)
  Location: Plastid, chloroplast stroma
  Function: Component of the acetyl coenzyme A carboxylase (ACC) complex. Biotin carboxylase (BC) catalyzes the carboxylation of biotin on its carrier protein (BCCP) and then the CO(2) group is transferred by the transcarboxylase to acetyl-CoA to form malonyl-CoA.
  Evidence for the pathway: by sequence model

Pathway: malonyl-CoA biosynthesis (lipid metabolism) in Barbarea verna (Land cress) (Erysimum vernum).
